CellML model, repository CardiacModelling/ical-model-review: Ionic mechanism of electrical alternans

Publication: PMID 11788399

This model is known to run in OpenCell and COR to recreate the published results. The units have been checked and they are consistent.
ABSTRACT: Although alternans of action potential duration (APD) is a robust feature of the rapidly paced canine ventricle, currently available ionic models of cardiac myocytes do not recreate this phenomenon. To address this problem, we developed a new ionic model using formulations of currents based on previous models and recent experimental data. Compared with existing models, the inward rectifier K(+) current (I(K1)) was decreased at depolarized potentials, the maximum conductance and rectification of the rapid component of the delayed rectifier K(+) current (I(Kr)) were increased, and I(Kr) activation kinetics were slowed. The slow component of the delayed rectifier K(+) current (I(Ks)) was increased in magnitude and activation shifted to less positive voltages, and the L-type Ca(2+) current (I(Ca)) was modified to produce a smaller, more rapidly inactivating current. Finally, a simplified form of intracellular calcium dynamics was adopted. In this model, APD alternans occurred at cycle lengths = 150-210 ms, with a maximum alternans amplitude of 39 ms. APD alternans was suppressed by decreasing I(Ca) magnitude or calcium-induced inactivation and by increasing the magnitude of I(K1), I(Kr), or I(Ks). These results establish an ionic basis for APD alternans, which should facilitate the development of pharmacological approaches to eliminating alternans.
The original paper reference is cited below:
Ionic mechanism of electrical alternans, Jeffrey J. Fox, Jennifer L. McHarg, and Robert F. Gilmour Jr, 2002, American Journal of Physiology: Heart and Circulatory Physiology, 282, H516-H530. PubMed ID: 11788399

Component membrane
  values: V = -94.7 millivolt, R = 8.314 joule per mole kelvin, T = 310 kelvin, F = 96.5 coulomb per millimole, stim_start = 50 millisecond, stim_end = 9000 millisecond, stim_period = 1000 millisecond, stim_duration = 1 millisecond, stim_amplitude = -80 microA per microF
  i_Stim = {stim_amplitude if time >= stim_start and time <= stim_end and time - stim_start - floor((time - stim_start) / stim_period) * stim_period <= stim_duration; otherwise 0}
  d(V)/dtime = -(i_Na + i_Ca + i_CaK + i_Kr + i_Ks + i_to + i_K1 + i_Kp + i_NaCa + i_NaK + i_p_Ca + i_Na_b + i_Ca_b + i_Stim)
Component fast_sodium_current
  values: g_Na = 12.8 milliS per microF
  E_Na = R * T / F * ln(Na_o / Na_i)
  i_Na = g_Na * m^3 * h * j * (V - E_Na)
Component fast_sodium_current_m_gate
  values: m = 0.00024676
  E0_m = V + 47.13
  alpha_m = 0.32 * E0_m / (1 - exp((-0.1) * E0_m))
  beta_m = 0.08 * exp((-V) / 11)
  d(m)/dtime = alpha_m * (1 - m) - beta_m * m
Component fast_sodium_current_h_gate
  values: h = 0.99869, shift_h = 0 millivolt
  alpha_h = 0.135 * exp((V + 80 - shift_h) / (-6.8))
  beta_h = 7.5 / (1 + exp((-0.1) * (V + 11 - shift_h)))
  d(h)/dtime = alpha_h * (1 - h) - beta_h * h
Component fast_sodium_current_j_gate
  values: j = 0.99887, shift_j = 0 millivolt
  alpha_j = 0.175 * exp((V + 100 - shift_j) / (-23)) / (1 + exp(0.15 * (V + 79 - shift_j)))
  beta_j = 0.3 / (1 + exp((-0.1) * (V + 32 - shift_j)))
  d(j)/dtime = alpha_j * (1 - j) - beta_j * j
Component time_independent_potassium_current
  values: g_K1 = 2.8 milliS per microF, K_mK1 = 13 millimolar
  i_K1 = g_K1 * K1_infinity * K_o / (K_o + K_mK1) * (V - E_K)
Component time_independent_potassium_current_K1_gate
  K1_infinity = 1 / (2 + exp(1.62 * F / (R * T) * (V - E_K)))
Component rapid_activating_delayed_rectifiyer_K_current
  values: g_Kr = 0.0136 milliS per microF
  E_K = R * T / F * ln(K_o / K_i)
  R_V = 1 / (1 + 2.5 * exp(0.1 * (V + 28)))
  i_Kr = g_Kr * R_V * X_kr * sqrt(K_o / 4) * (V - E_K)
Component rapid_activating_delayed_rectifiyer_K_current_X_kr_gate
  values: X_kr = 0.229
  X_kr_inf = 1 / (1 + exp(-2.182 - 0.1819 * V))
  tau_X_kr = 43 + 1 / (exp(-5.495 + 0.1691 * V) + exp(-7.677 - 0.0128 * V))
  d(X_kr)/dtime = (X_kr_inf - X_kr) / tau_X_kr
Component slow_activating_delayed_rectifiyer_K_current
  values: g_Ks = 0.0245 milliS per microF
  E_Ks = R * T / F * ln((K_o + 0.01833 * Na_o) / (K_i + 0.01833 * Na_i))
  i_Ks = g_Ks * X_ks^2 * (V - E_Ks)
Component slow_activating_delayed_rectifiyer_K_current_X_ks_gate
  values: X_ks = 0.0001
  X_ks_infinity = 1 / (1 + exp((V - 16) / (-13.6)))
  tau_X_ks = 1 / (7.19e-05 * (V - 10) / (1 - exp((-0.148) * (V - 10))) + 0.000131 * (V - 10) / (exp(0.0687 * (V - 10)) - 1))
  d(X_ks)/dtime = (X_ks_infinity - X_ks) / tau_X_ks
Component transient_outward_potassium_current
  values: g_to = 0.23815 milliS per microF
  i_to = g_to * X_to * Y_to * (V - E_K)
Component transient_outward_potassium_current_X_to_gate
  values: X_to = 3.742e-05
  alpha_X_to = 0.04516 * exp(0.03577 * V)
  beta_X_to = 0.0989 * exp((-0.06237) * V)
  d(X_to)/dtime = alpha_X_to * (1 - X_to) - beta_X_to * X_to
Component transient_outward_potassium_current_Y_to_gate
  values: Y_to = 1
  alpha_Y_to = 0.005415 * exp((V + 33.5) / (-5)) / (1 + 0.051335 * exp((V + 33.5) / (-5)))
  beta_Y_to = 0.005415 * exp((V + 33.5) / 5) / (1 + 0.051335 * exp((V + 33.5) / 5))
  d(Y_to)/dtime = alpha_Y_to * (1 - Y_to) - beta_Y_to * Y_to
Component plateau_potassium_current
  values: g_Kp = 0.002216 milliS per microF
  i_Kp = g_Kp * Kp_V * (V - E_K)
Component plateau_potassium_current_Kp_gate
  Kp_V = 1 / (1 + exp((7.488 - V) / 5.98))
Component sodium_potassium_pump
  values: i_NaK_max = 0.693 microA per microF, K_mNai = 10 millimolar, K_mKo = 1.5 millimolar
  f_NaK = 1 / (1 + 0.1245 * exp((-0.1) * V * F / (R * T)) + 0.0365 * sigma * exp((-V) * F / (R * T)))
  sigma = 1 / 7 * (exp(Na_o / 67.3) - 1)
  i_NaK = i_NaK_max * f_NaK / (1 + (K_mNai / Na_i)^1.5) * K_o / (K_o + K_mKo)
Component Na_Ca_exchanger
  values: K_mCa = 1380 micromolar, K_mNa = 87.5 millimolar, K_NaCa = 1500 microA per microF, K_sat = 0.2, eta = 0.35
  i_NaCa = K_NaCa / ((K_mNa^3 + Na_o^3) * (K_mCa + Ca_o) * (1 + K_sat * exp((eta - 1) * V * F / (R * T)))) * (exp(eta * V * F / (R * T)) * Na_i^3 * Ca_o - exp((eta - 1) * V * F / (R * T)) * Na_o^3 * Ca_i)
Component sarcolemmal_calcium_pump
  values: K_mpCa = 0.05 micromolar, i_pCa_max = 0.05 microA per microF
  i_p_Ca = i_pCa_max * Ca_i / (K_mpCa + Ca_i)
Component calcium_background_current
  values: g_Cab = 0.0003842 milliS per microF
  E_Ca = R * T / (2 * F) * ln(Ca_o / Ca_i)
  i_Ca_b = g_Cab * (V - E_Ca)
Component sodium_background_current
  values: g_Nab = 0.0031 milliS per microF
  i_Na_b = g_Nab * (V - E_Na)
Component L_type_Ca_current
  values: P_Ca = 2.26e-05 cm per millisecond, P_CaK = 5.79e-07 cm per millisecond, i_Ca_half = -0.265 microA per microF, C_sc = 1 microF per cm2
  i_Ca = i_Ca_max * Open_prob
  i_Ca_L_total = P_Ca * Open_prob * driving_term_ghk * 1000 / C_sc
  Open_prob = f * d * f_Ca
  driving_term_ghk_Ca = 4 * V * F^2 / (R * T) * (Ca_i * exp(2 * V * F / (R * T)) - 0.341 * Ca_o) / (exp(2 * V * F / (R * T)) - 1)
  driving_term_ghk_K = 1000 * V * F^2 / (R * T) * (K_i * exp(V * F / (R * T)) - K_o) / (exp(V * F / (R * T)) - 1)
  driving_term_ghk = driving_term_ghk_Ca + P_CaK / (1 + i_Ca_max / i_Ca_half) * driving_term_ghk_K / P_Ca
  i_Ca_max = P_Ca / C_sc * driving_term_ghk_Ca * 1000
  i_CaK = P_CaK / C_sc * Open_prob / (1 + i_Ca_max / i_Ca_half) * driving_term_ghk_K * 1000
Component L_type_Ca_current_f_gate
  values: f = 0.983
  f_infinity = 1 / (1 + exp((V + 12.5) / 5))
  tau_f = 30 + 200 / (1 + exp((V + 20) / 9.5))
  d(f)/dtime = (f_infinity - f) / tau_f
Component L_type_Ca_current_d_gate
  values: d = 0.0001
  d_infinity = 1 / (1 + exp((V + 10) / (-6.24)))
  E0_m = V + 40
  tau_d = 1 / (0.25 * exp((-0.01) * V) / (1 + exp((-0.07) * V)) + 0.07 * exp((-0.05) * E0_m) / (1 + exp(0.05 * E0_m)))
  d(d)/dtime = (d_infinity - d) / tau_d
Component L_type_Ca_current_f_Ca_gate
  values: f_Ca = 0.942, K_mfCa = 0.18 micromolar
  f_Ca_infinity = 1 / (1 + (Ca_i / K_mfCa)^3)
  tau_f_Ca = 30
  d(f_Ca)/dtime = (f_Ca_infinity - f_Ca) / tau_f_Ca
Component calcium_dynamics
  values: Ca_i = 0.0472 micromolar, K_mCMDN = 2 micromolar, CMDN_tot = 10 micromolar, V_myo = 2.584e-05 microlitre, A_Cap = 0.0001534 cm2, Ca_SR = 320 micromolar, P_rel = 6 per millisecond, P_leak = 1e-06 per millisecond, K_mCSQN = 600 micromolar, CSQN_tot = 10000 micromolar, V_SR = 2e-06 microlitre, V_up = 0.1 micromolar per millisecond, K_mup = 0.32 micromolar
  J_up = V_up / (1 + (K_mup / Ca_i)^2)
  gamma = 1 / (1 + (2000 / Ca_SR)^3)
  J_rel = P_rel * f * d * f_Ca * (gamma * Ca_SR - Ca_i) / (1 + 1.65 * exp(V / 20))
  J_leak = P_leak * (Ca_SR - Ca_i)
  beta_SR = 1 / (1 + CSQN_tot * K_mCSQN / (K_mCSQN + Ca_SR)^2)
  d(Ca_SR)/dtime = beta_SR * (J_up - J_leak - J_rel) * V_myo / V_SR
  beta_i = 1 / (1 + CMDN_tot * K_mCMDN / (K_mCMDN + Ca_i)^2)
  d(Ca_i)/dtime = beta_i * (J_rel + J_leak - J_up - A_Cap * C_sc / (2 * F * V_myo) * (i_Ca + i_Ca_b + i_p_Ca - 2 * i_NaCa))
Component standard_ionic_concentrations
  values: Na_i = 10 millimolar, Na_o = 138 millimolar, Ca_o = 2000 micromolar, K_i = 149.4 millimolar, K_o = 4 millimolar